PIK3CA (Homo sapiens): relations recorded in Comparative Toxicogenomics Database
Pathway Commons computed the links between genes from records about chemicals. Many just mean that two genes share a chemical or a treatment in the cited papers.

PIK3CA catalyses a step that precedes the step catalysed by AGT [PMID 17666345, 25601987]; IFNG [PMID 25601987, 28242320, 34352350]; INS [PMID 20960276, 25601987, 26364587]; MPO [PMID 25601987, 34085520]; NOS3 [PMID 20562903, 25601987]; TNF [PMID 25601987, 32613688].
PIK3CA changes the state of AKT1 [PMID 1374684, 1381348, 1652056, 2466336, 2833705, 7543144 and 701 more]; BID [PMID 15126337, 25601987]; CASP3 [PMID 10222263, 15126337, 25601987]; CASP7 [PMID 10222263, 25601987]; CCL5 [PMID 13678430, 25601987]; CXCL10 [PMID 13678430, 25601987]; CYCS [PMID 10222263, 10356289, 10358093, 25601987]; EIF4EBP1 [PMID 20453058]; FOXO1 [PMID 20453058]; GSK3B [PMID 19196980]; GUCY1A1 [PMID 25601987]; GUCY1B1 [PMID 25601987]; HPRT1 [PMID 22303861, 25601987, 28454271]; IDO1 [PMID 16834326, 25601987]; IFNG [PMID 13678430, 25601987]; IL10 [PMID 13678430, 25601987]; IL5 [PMID 13678430, 25601987]; MT1A [PMID 10548558, 25601987]; NOS3 [PMID 25601987]; PARP1 [PMID 10811113, 15126337, 16024610, 20453058, 25601987]; PTK2 [PMID 7510708, 7527052, 8634433, 9388267, 9706149, 9755104 and 10 more]; RB1 [PMID 20453058]; RPS6 [PMID 20453058]; RPS6KB1 [PMID 7489717, 7528328, 7545671, 9218810, 9271440, 9427642 and 288 more]; TK1 [PMID 22303861, 25601987, 28454271].
PIK3CA changes the state of TNF [PMID 13678430, 25601987].
PIK3CA controls consumption of ethanol [PMID 25601987].
PIK3CA controls expression of ABCA1 [PMID 20453058]; ABCA12 [PMID 20453058]; ABCC5 [PMID 20453058]; ABCF2 [PMID 20453058]; ABHD15 [PMID 20453058]; ABI1 [PMID 20453058]; ACBD5 [PMID 20453058]; ACOT6 [PMID 20453058]; ACOX2 [PMID 20453058]; ACSL1 [PMID 20453058]; ADCY3 [PMID 20453058]; ADRM1 [PMID 20453058]; AFF3 [PMID 20453058]; AGO2 [PMID 20453058]; AHNAK2 [PMID 20453058]; AKAP9 [PMID 20453058]; AMD1 [PMID 20453058]; ANKRA2 [PMID 20453058]; ANKRD12 [PMID 20453058]; ANKRD52 [PMID 20453058]; ARAF [PMID 20453058]; AREG [PMID 20453058]; ARHGAP15 [PMID 20453058]; ARID5B [PMID 20453058]; ARL8B [PMID 20453058].
PIK3CA controls expression of ARMCX1 [PMID 20453058]; ARPC5L [PMID 20453058]; ARRDC3 [PMID 20453058]; ATG14 [PMID 20453058]; ATG2B [PMID 20453058]; ATOSA [PMID 20453058]; ATP6V1C1 [PMID 20453058]; ATP8A1 [PMID 20453058]; ATP8B1 [PMID 20453058]; ATXN3 [PMID 20453058]; AUNIP [PMID 20453058]; B3GALNT1 [PMID 20453058]; B4GALT2 [PMID 20453058]; BACH1 [PMID 20453058]; BAZ2B [PMID 20453058]; BCL6 [PMID 20453058]; BCLAF1 [PMID 20453058]; BHLHE40 [PMID 20453058]; BID [PMID 20453058]; BLNK [PMID 20453058]; BOK [PMID 20453058]; BOP1 [PMID 20453058]; BRD8 [PMID 20453058]; BTG1 [PMID 20453058]; CACYBP [PMID 20453058].
PIK3CA controls expression of CALCOCO1 [PMID 20453058]; CAPN15 [PMID 20453058]; CARD10 [PMID 20453058]; CARF [PMID 20453058]; CARS1 [PMID 20453058]; CBX2 [PMID 20453058]; CCDC137 [PMID 20453058]; CCDC28A [PMID 20453058]; CCDC85A [PMID 20453058]; CCDC85B [PMID 20453058]; CCDC86 [PMID 20453058]; CCND1 [PMID 11136977, 20453058]; CCND3 [PMID 9390691, 10072077, 20453058]; CCNE2 [PMID 20453058]; CCNG2 [PMID 20453058]; CCNQ [PMID 20453058]; CCNYL1 [PMID 20453058]; CCT6A [PMID 20453058]; CD55 [PMID 20453058]; CDC20B [PMID 20453058]; CDC25A [PMID 20453058]; CDC42EP1 [PMID 20453058]; CDC6 [PMID 20453058]; CDC7 [PMID 20453058]; CDK5R1 [PMID 20453058].
PIK3CA controls expression of CDKN1B [PMID 20453058]; CENPX [PMID 20453058]; CEP135 [PMID 20453058]; CEP57 [PMID 20453058]; CHAC2 [PMID 20453058]; CHCHD10 [PMID 20453058]; CHD6 [PMID 20453058]; CHMP4C [PMID 20453058]; CHORDC1 [PMID 20453058]; CITED2 [PMID 20453058]; CKAP2 [PMID 20453058]; COX17 [PMID 20453058]; CPEB4 [PMID 20453058]; CRBN [PMID 20453058]; CREBRF [PMID 20453058]; CREM [PMID 20453058]; CSGALNACT1; CTPS1 [PMID 20453058]; CTSC [PMID 20453058]; CTXN1 [PMID 20453058]; CUL4B [PMID 20453058]; CXCL8; CYBRD1 [PMID 20453058]; DCTN4 [PMID 20453058]; DCTPP1 [PMID 20453058].
PIK3CA controls expression of DDIT3 [PMID 20453058]; DEPTOR [PMID 20453058]; DEXI [PMID 20453058]; DKC1 [PMID 20453058]; DLG2 [PMID 20453058]; DNAJA1 [PMID 20453058]; DNAJA4 [PMID 20453058]; DNAJC12 [PMID 20453058]; DNLZ [PMID 20453058]; DOK7 [PMID 20453058]; DSCAM-AS1 [PMID 20453058]; DSCC1; DTL [PMID 20453058]; E2F3 [PMID 20453058]; EEF1E1 [PMID 20453058]; EEIG2 [PMID 20453058]; EFCAB3 [PMID 20453058]; EHF [PMID 20453058]; ELAVL1 [PMID 20453058]; ELF5 [PMID 20453058]; EMC8 [PMID 20453058]; EMG1 [PMID 20453058]; ENDOD1; ENDOG [PMID 20453058]; ENPP5 [PMID 20453058].
PIK3CA controls expression of EPB41L4A-AS1 [PMID 20453058]; ERBB3 [PMID 20453058]; ERBIN [PMID 20453058]; EXOC1 [PMID 20453058]; EXOSC4 [PMID 20453058]; F12 [PMID 20453058]; FAM13A [PMID 20453058]; FAM13C [PMID 20453058]; FAM222A [PMID 20453058]; FAM98A [PMID 20453058]; FBXO32 [PMID 20453058]; FDX1 [PMID 20453058]; FEN1 [PMID 20453058]; FGFBP3 [PMID 20453058]; FGFR3 [PMID 20453058]; FHOD1 [PMID 20453058]; FLCN [PMID 20453058]; FOXN1 [PMID 20453058]; FOXN3 [PMID 20453058]; FOXO3 [PMID 20453058]; FTL [PMID 20453058]; FXN [PMID 20453058]; GADD45GIP1 [PMID 20453058]; GALE [PMID 20453058]; GATAD1 [PMID 20453058].
PIK3CA controls expression of GATM [PMID 20453058]; GCC2 [PMID 20453058]; GINS1 [PMID 20453058]; GINS2 [PMID 20453058]; GJC1 [PMID 20453058]; GLCCI1 [PMID 20453058]; GLMP [PMID 20453058]; GLRX2 [PMID 20453058]; GMNN [PMID 20453058]; GNA12 [PMID 20453058]; GPNMB [PMID 20453058]; GPR146 [PMID 20453058]; GPR180 [PMID 20453058]; GRAMD1C [PMID 20453058]; GSTO1 [PMID 20453058]; H2AC17 [PMID 20453058]; H2AC25 [PMID 20453058]; H2AC6 [PMID 20453058]; H2AJ [PMID 20453058]; H2BC21 [PMID 20453058]; H2BC8 [PMID 20453058]; H3C10 [PMID 20453058]; H3C4 [PMID 20453058]; H4C8 [PMID 20453058]; HBP1 [PMID 20453058].
PIK3CA controls expression of HEATR3 [PMID 20453058]; HELQ [PMID 20453058]; HEY1; HHEX [PMID 20453058]; HILPDA [PMID 20453058]; HK2 [PMID 20453058]; HMGCS2 [PMID 20453058]; HMOX1 [PMID 26385185]; HNRNPAB [PMID 20453058]; HSPA1B [PMID 20453058]; HSPA4L [PMID 20453058]; HSPA8 [PMID 20453058]; HSPE1 [PMID 20453058]; HSPH1 [PMID 20453058]; ICAM3 [PMID 20453058]; ICE2 [PMID 20453058]; ICMT [PMID 20453058]; IDH3A [PMID 20453058]; IL18 [PMID 20453058]; IMPACT [PMID 20453058]; INHBE [PMID 20453058]; INSIG1 [PMID 20453058]; IP6K2 [PMID 20453058]; IRF2BP2 [PMID 20453058]; IRS2 [PMID 20453058].
PIK3CA controls expression of ITGAE [PMID 20453058]; ITPR1 [PMID 20453058]; JAG2 [PMID 20453058]; JAZF1 [PMID 20453058]; JMJD1C [PMID 20453058]; JMJD6 [PMID 20453058]; JMY [PMID 20453058]; JPH2 [PMID 20453058]; KAT6B [PMID 20453058]; KDELR3 [PMID 20453058]; KDM3A [PMID 20453058]; KDM4B [PMID 20453058]; KDM6A [PMID 20453058]; KDM7A [PMID 20453058]; KLC2 [PMID 20453058]; KLF3 [PMID 20453058]; KLF6 [PMID 20453058]; KLF9 [PMID 20453058]; KLHL24 [PMID 20453058]; KLK10 [PMID 20453058]; KMO [PMID 20453058]; KYNU [PMID 20453058]; LBHD1 [PMID 20453058]; LETM1 [PMID 20453058]; LGALS8 [PMID 20453058].
PIK3CA controls expression of LHX2 [PMID 20453058]; LINC00173 [PMID 20453058]; LMNB2 [PMID 20453058]; LNX1 [PMID 20453058]; LPCAT1 [PMID 20453058]; LRIG1 [PMID 20453058]; LRIG3 [PMID 20453058]; LRP4 [PMID 20453058]; LRP8 [PMID 20453058]; LRRC59 [PMID 20453058]; LSM10 [PMID 20453058]; LYAR [PMID 20453058]; LZTFL1 [PMID 20453058]; MAGI1 [PMID 20453058]; MALAT1 [PMID 20453058]; MAN1A1 [PMID 20453058]; MAP1LC3B [PMID 20453058]; MAP2K3 [PMID 20453058]; MAP6D1 [PMID 20453058]; MARCKSL1 [PMID 20453058]; MARF1 [PMID 20453058]; MBTD1 [PMID 20453058]; MCM10 [PMID 20453058]; MCM3 [PMID 20453058]; MCM4 [PMID 20453058].
PIK3CA controls expression of MCM5 [PMID 20453058]; MCM6 [PMID 20453058]; METTL1 [PMID 20453058]; METTL21A [PMID 20453058]; MFHAS1 [PMID 20453058]; MGP [PMID 20453058]; MRPL12 [PMID 20453058]; MRPL14 [PMID 20453058]; MRPL17 [PMID 20453058]; MRPL23 [PMID 20453058]; MRPS12 [PMID 20453058]; MRPS6 [PMID 20453058]; MSH6 [PMID 20453058]; MTHFD1L [PMID 20453058]; MXI1 [PMID 20453058]; N4BP2L1 [PMID 20453058]; N4BP2L2 [PMID 20453058]; NANOS1 [PMID 20453058]; NBR1 [PMID 20453058]; NCS1 [PMID 20453058]; NDUFAF4 [PMID 20453058]; NDUFAF8 [PMID 20453058]; NEAT1 [PMID 20453058]; NEK6 [PMID 20453058]; NHLRC3 [PMID 20453058].
PIK3CA controls expression of NOLC1 [PMID 20453058]; NOP16 [PMID 20453058]; NOP56 [PMID 20453058]; NPHP3 [PMID 20453058]; NR1D2 [PMID 20453058]; NR3C1 [PMID 20453058]; NSD3 [PMID 20453058]; NT5DC2 [PMID 20453058]; NTMT1 [PMID 20453058]; NUMA1 [PMID 20453058]; NXT1 [PMID 20453058]; OGA [PMID 20453058]; OPTN [PMID 20453058]; OSGIN1 [PMID 20453058]; P2RY10 [PMID 20453058]; P2RY2 [PMID 20453058]; PA2G4 [PMID 20453058]; PANK1 [PMID 20453058]; PBLD [PMID 20453058]; PCMTD2 [PMID 20453058]; PDK4 [PMID 20453058]; PDPR [PMID 20453058]; PDXK [PMID 20453058]; PFKP [PMID 20453058]; PGP [PMID 20453058].
PIK3CA controls expression of PGR [PMID 20453058]; PHC3 [PMID 20453058]; PHLDA1 [PMID 20453058]; PHLDA2 [PMID 20453058]; PMAIP1 [PMID 20453058]; PMEPA1 [PMID 20453058]; PNISR [PMID 20453058]; PNN [PMID 20453058]; PNRC1 [PMID 20453058]; POLE2 [PMID 20453058]; POLR3G [PMID 20453058]; POLR3K [PMID 20453058]; POP5 [PMID 20453058]; POU2F3 [PMID 20453058]; PPIF [PMID 20453058]; PPM1G [PMID 20453058]; PPM1K [PMID 20453058]; PPP1R14B [PMID 20453058]; PPP2R1B; PPRC1 [PMID 20453058]; PRLR [PMID 20453058]; PRMT1 [PMID 20453058]; PRR5 [PMID 20453058]; PRR7 [PMID 20453058]; PSAT1 [PMID 20453058].
PIK3CA controls expression of PSEN2 [PMID 20453058]; PSMC3IP [PMID 20453058]; PSMD12 [PMID 20453058]; PSME3 [PMID 20453058]; PSMG3 [PMID 20453058]; PSPH [PMID 20453058]; PTGER4 [PMID 20453058]; PTRH2 [PMID 20453058]; PUS1 [PMID 20453058]; PXK [PMID 20453058]; PYCARD [PMID 20453058]; PYCR1 [PMID 20453058]; PYCR3 [PMID 20453058]; RAD54B [PMID 20453058]; RADIL [PMID 20453058]; RASA4 [PMID 20453058]; RB1CC1 [PMID 20453058]; RBL2 [PMID 20453058]; RBM25 [PMID 20453058]; RBM33 [PMID 20453058]; RBM47 [PMID 20453058]; RBPMS2 [PMID 20453058]; RCBTB1 [PMID 20453058]; RERG [PMID 20453058]; RHOBTB1 [PMID 20453058].
PIK3CA controls expression of RHOBTB3 [PMID 20453058]; RICTOR [PMID 20453058]; RILPL1 [PMID 20453058]; RIN2 [PMID 20453058]; RORC [PMID 20453058]; RPL39L [PMID 20453058]; RPP25 [PMID 20453058]; RRAGD [PMID 20453058]; RRM2 [PMID 20453058]; RRP36 [PMID 20453058]; RUNX2 [PMID 20453058]; SAC3D1 [PMID 20453058]; SASH1 [PMID 20453058]; SAV1 [PMID 20453058]; SCIN [PMID 20453058]; SCNN1G [PMID 20453058]; SCO2 [PMID 20453058]; SDF2L1 [PMID 20453058]; SELENOP [PMID 20453058]; SEMA6A [PMID 20453058]; SEPSECS [PMID 20453058]; SERINC1 [PMID 20453058]; SERTAD4-AS1 [PMID 20453058]; SESN2 [PMID 20453058]; SFN [PMID 20453058].
PIK3CA controls expression of SFXN1 [PMID 20453058]; SGMS2 [PMID 20453058]; SIRT1 [PMID 20453058]; SKAP2 [PMID 20453058]; SKP2 [PMID 20453058]; SLC19A1 [PMID 20453058]; SLC1A5 [PMID 20453058]; SLC27A4 [PMID 20453058]; SLC2A13 [PMID 20453058]; SLC39A14 [PMID 20453058]; SLC39A4 [PMID 20453058]; SLC52A2 [PMID 20453058]; SLC7A1 [PMID 20453058]; SLU7 [PMID 20453058]; SMAD1 [PMID 20453058]; SMCO3 [PMID 20453058]; SMCO4 [PMID 20453058]; SMIM3 [PMID 20453058]; SMPDL3A [PMID 20453058]; SNHG12 [PMID 20453058]; SNX10 [PMID 20453058]; SNX16 [PMID 20453058]; SORBS2 [PMID 20453058]; SP100 [PMID 20453058]; SP2 [PMID 20453058].
PIK3CA controls expression of SPAG1 [PMID 20453058]; SPRED1 [PMID 20453058]; SRM [PMID 20453058]; SRPK1 [PMID 20453058]; SRPRB [PMID 20453058]; SRSF10 [PMID 20453058]; SRSF11 [PMID 20453058]; SRSF2 [PMID 20453058]; SRSF7 [PMID 20453058]; STAG2 [PMID 20453058]; STAT6 [PMID 20453058]; STIP1 [PMID 20453058]; SULF1 [PMID 20453058]; SYBU [PMID 20453058]; SYF2 [PMID 20453058]; SYT1 [PMID 20453058]; TARS1 [PMID 20453058]; TCEAL1 [PMID 20453058]; TCF19 [PMID 20453058]; TCOF1 [PMID 20453058]; TENM2 [PMID 20453058]; TGFA; THEM6 [PMID 20453058]; THRSP [PMID 20453058]; TIGAR [PMID 20453058].
PIK3CA controls expression of TLCD1 [PMID 20453058]; TM4SF1 [PMID 20453058]; TMEM192 [PMID 20453058]; TMEM64 [PMID 20453058]; TNFRSF12A [PMID 20453058]; TNFSF10 [PMID 20453058]; TOMM40 [PMID 20453058]; TOMM5 [PMID 20453058]; TP53INP1 [PMID 20453058]; TRAF3 [PMID 20453058]; TRIP13 [PMID 20453058]; TRIQK [PMID 20453058]; TSC22D1 [PMID 20453058]; TSPAN12 [PMID 20453058]; TTC14 [PMID 20453058]; TUBA4A [PMID 20453058]; TUBB6 [PMID 20453058]; TUBG1 [PMID 20453058]; TXLNB [PMID 20453058]; UAP1L1 [PMID 20453058]; UBR5 [PMID 20453058]; UHRF1 [PMID 20453058]; USP53 [PMID 20453058]; VAV3 [PMID 20453058]; VEGFA [PMID 20453058].
PIK3CA controls expression of WDHD1 [PMID 20453058]; WDR4 [PMID 20453058]; WDR5 [PMID 20453058]; WDSUB1 [PMID 20453058]; WT1 [PMID 20453058]; XXYLT1 [PMID 20453058]; YARS1 [PMID 20453058]; YIPF4 [PMID 20453058]; YPEL2 [PMID 20453058]; YPEL3 [PMID 20453058]; YPEL5 [PMID 20453058]; ZBTB44 [PMID 20453058]; ZCCHC24 [PMID 20453058]; ZDHHC23 [PMID 20453058]; ZFYVE1 [PMID 20453058]; ZKSCAN1 [PMID 20453058]; ZMYND19 [PMID 20453058]; ZNF277 [PMID 20453058]; ZNF33B [PMID 20453058]; ZNF518A [PMID 20453058]; ZNF750 [PMID 20453058]; ZNF875 [PMID 20453058]; ZYX [PMID 20453058].
PIK3CA controls production of nitric oxide [PMID 25601987].
PIK3CA has its expression controlled by MIR363 [PMID 33857584]; NOG [PMID 27188386].
PIK3CA has its state changed by CYP1A1 [PMID 19666078, 38230788]; CYP1A2 [PMID 19666078, 38230788]; CYP1B1 [PMID 19666078, 38230788]; TRPV3 [PMID 32535744].
PIK3CA is affected by 17beta-estradiol [PMID 16029874, 29783106]; ATP [PMID 17550345]; Arsenic Trioxide [PMID 20458559, 29705899, 34042274]; CGP 52608 [PMID 28238834]; Copper [PMID 30911355]; LY294002 [PMID 23793038]; Nicotine [PMID 16949557]; Resveratrol [PMID 17550345, 23557933]; ZSTK-474 [PMID 21882832]; acrylamide [PMID 32763439]; all-trans-retinoic acid [PMID 33167477]; aristolochic acid A [PMID 33212167]; atorvastatin [PMID 29630879]; baicalein [PMID 38230788]; benzo[a]pyrene [PMID 19770486, 26001963, 26314263, 27901495, 31255691]; benzo[a]pyrene diol epoxide I [PMID 20018196, 30011042]; bis(2-ethylhexyl) phthalate [PMID 23793038]; bisphenol A [PMID 29027980, 29783106]; cadmium atom [PMID 33857584]; cadmium dichloride [PMID 33129824]; calcitriol [PMID 16002434]; cannabidiol [PMID 27932991, 28025562, 30096889, 31801206]; cantharidin [PMID 31945315]; carbamazepine [PMID 24752500]; carvacrol [PMID 32535744].
PIK3CA is affected by chelator [PMID 30911355]; chitosan [PMID 36706893]; cisplatin [PMID 30871063]; cobalt dichloride [PMID 26314263]; copper(II) sulfate [PMID 19549813, 29035754, 29054015]; curcumin [PMID 26409325]; deguelin [PMID 19139008]; dexamethasone [PMID 31181236]; dibenzo[a,l]pyrene [PMID 31255691]; diclofenac [PMID 24752500]; dicrotophos [PMID 28302478]; dorsomorphin [PMID 27188386]; doxorubicin [PMID 29803840]; entinostat [PMID 26272509, 27188386]; erlotinib hydrochloride [PMID 32535744]; geldanamycin [PMID 26705709]; hyaluronic acid [PMID 16864594]; hydrogen peroxide [PMID 20044591]; isoquercitrin [PMID 30597948]; ivermectin [PMID 32959892]; meso-dihydroguaiaretic acid [PMID 37879505]; metformin [PMID 32589349]; methyl methanesulfonate [PMID 23649840]; methylmercury chloride [PMID 28001369]; methylmercury(1+) [PMID 26314263].
PIK3CA is affected by naphthoquinone [PMID 23811387]; niclosamide [PMID 27542212, 29843133]; ochratoxin A [PMID 25002221, 26314263]; oleanolic acid [PMID 26612655]; oligosaccharide [PMID 31181236]; omacetaxine mepesuccinate [PMID 31726078]; organotin compound [PMID 32525019]; paracetamol [PMID 22230336]; pioglitazone [PMID 32589349]; pyrvinium [PMID 27542212]; quercetin [PMID 21632981]; sirolimus [PMID 10373522, 16227402, 27542212]; sodium arsenite [PMID 12016162]; sorafenib [PMID 26409325]; sucrose; sunitinib [PMID 31533062]; thimerosal [PMID 27188386]; tributylstannane [PMID 26314263, 27678064]; trichostatin A [PMID 24935251]; valproic acid [PMID 23179753, 25192806, 25979313, 26272509, 27188386, 28001369 and 1 more]; wortmannin [PMID 16227402, 19036708].
PIK3CA is in a complex with KRAS [PMID 15689573]; PIK3R1 [PMID 10372961, 10508235, 11114738, 13678960, 14681455, 15689573 and 7 more]; RORA.